Compound: Calophyllolide
KEGG compound C09158

Properties
- Formula: C26H24O5
- Exact mass: 416.1624
- Mol weight: 416.46

Classification
- Lipids > PK  Polyketides > PK12 Flavonoids > PK1210 Neoflavonoids
- Phytochemical compounds > Others > Others > Neoflavonoids

Cross-references
- CAS: 548-27-6
- PubChem: 11350
- LIPIDMAPS: LMPK12100001
- KNApSAcK: C00002455
- NIKKAJI: J11.577K
